Kinetic measurements of one enzymatic reaction
Homo sapiens: 1-acylglycerophosphocholine O-acyltransferase (EC 2.3.1.23), LPCAT3 (Q6P1A2). Source: Characterization of human lysophospholipid acyltransferase 3 (PMID 19351971).
  forward direction; rate law Hill Cooperativity; recombinant; pH 7.4, 28 °C; Vmax/S_half(alpha-Linolenoyl-CoA) 21.67 s^-1 g^-1, concentration(unknown compound) 0.01 mg/ml, Vmax 4.467e-06 mol s^-1 g^-1, Hill coefficient(alpha-Linolenoyl-CoA) 1, S_half(alpha-Linolenoyl-CoA) 0.000214 M, concentration(alpha-Linolenoyl-CoA) 2e-05 to 0.00015 M, concentration(Palmitoyllysophosphatidylcholine) 5e-05 M
  forward direction; rate law Hill Cooperativity; recombinant; pH 7.4, 37 °C; Vmax/S_half(alpha-Linolenoyl-CoA) 23.33 s^-1 g^-1, Hill coefficient(alpha-Linolenoyl-CoA) 1.4, concentration(alpha-Linolenoyl-CoA) 2e-05 to 0.00015 M, S_half(alpha-Linolenoyl-CoA) 0.000232 M, concentration(Palmitoyllysophosphatidylcholine) 5e-05 M, concentration(unknown compound) 0.01 mg/ml, Vmax 5.383e-06 mol s^-1 g^-1

Reaction: Palmitoyllysophosphatidylcholine + alpha-Linolenoyl-CoA <-> Coenzyme A + 1-Palmitoyl-2-linolenoyl-sn-glycero-3-phosphocholine (SABIO-RK)